Gabrb3
Organism: Mus musculus
Protein name: Gamma-aminobutyric acid receptor subunit beta-3

Ligands in cell-cell communication lists:
1. GABA (made or released through Gad1+Gad2+Slc32a1): listed by NeuronChatDB; Neurotransmitter
2. Nptn (Neuroplastin): listed by NicheNet v1; predicted
3. gamma-Aminobutyric acid: listed by MEBOCOST; metabolite receptor